TRIM55 (tripartite motif containing 55)
Signalling relations curated in SPIKE. Organism: Homo sapiens.

- Interacts with: GFM1 [PMID 18157088]; CCAR1 [PMID 18157088]; EEF1G [PMID 18157088]